An enzyme

[Reaction]
* 3-ureidopropanoate + H2O = beta-alanine + CO2 + NH3

[Reactions in KEGG]
* Amide + H2O <=> Carboxylate + Ammonia (R06134)
* (R)-3-Ureidoisobutyrate + H2O <=> (R)-3-Amino-2-methylpropanoate + CO2 + Ammonia (R04666)
* alpha-Fluoro-beta-ureidopropionic acid + H2O <=> alpha-Fluoro-beta-alanine + CO2 + Ammonia (R08228)
* 3-Ureidopropionate + H2O <=> beta-Alanine + CO2 + Ammonia (R00905)

[Substrates]
* 3-ureidopropanoate; H2O

[Products]
* beta-alanine; CO2; NH3

[Pathways]
* Pyrimidine metabolism (map00240)
* beta-Alanine metabolism (map00410)
* Pantothenate and CoA biosynthesis (map00770)
* Drug metabolism - other enzymes (map00983)
* Metabolic pathways (map01100)

Name of this enzyme: beta-ureidopropionase
EC 3.5.1.6
Class: Hydrolases > Acting on carbon-nitrogen bonds, other than peptide bonds > In linear amides
Systematic name: 3-ureidopropanoate amidohydrolase
Also called: N-carbamoyl-beta-alanine amidohydrolase

[Comment]
* The animal enzyme also acts on beta-ureidoisobutyrate.

[Orthologs]
* beta-ureidopropionase (UPB1, pydC, K01431): human UPB1; Arabidopsis BETA-UP
* beta-ureidopropionase / N-carbamoyl-L-amino-acid hydrolase (pydC, K06016)

[History]
* EC 3.5.1.6 created 1961

[References]
* CAMPBELL LL. Reductive degradation of pyrimidines. 5. Enzymatic conversion of N-carbamyl-beta-alanine to beta-alanine, carbon dioxide, and ammonia. J Biol Chem 235:2375-8 (1960) PMID:13849303
* CARAVACA J and GRISOLIA S. Enzymatic decarbamylation of carbamyl beta-alanine and carbamyl beta-aminoisobutyric acid. J Biol Chem 231:357-65 (1958) PMID:13538975
* Traut TW and Loechel S. Pyrimidine catabolism: individual characterization of the three sequential enzymes with a new assay. Biochemistry 23:2533-9 (1984) PMID:6433973
